Organism: Pseudomonas aeruginosa PAO1
Location: Cytoplasmic Membrane
General function: phosphorylation, signal transduction
Specific function: transferase activity, transferring phosphorus-containing groups, signal transducer activity, phosphorelay sensor kinase activity

Protein: probable two-component sensor (PA2656)